Pathway: biotin biosynthesis
Organism: Burkholderia multivorans (strain ATCC 17616 / 249)

Class: Cofactor biosynthesis

Member: 8-amino-7-oxononanoate synthase, gene bioF (Bmul_0373), UniProt A9AE46, EC 2.3.1.47
  6-carboxyhexanoyl-[ACP] + L-alanine + H(+) = (8S)-8-amino-7-oxononanoate + holo-[ACP] + CO2 [RHEA:42288]
  Cofactors: pyridoxal 5'-phosphate
  Evidence for the pathway: by sequence model

Sub-pathway: biotin from 7,8-diaminononanoate
Step 1 of 2: ATP-dependent dethiobiotin synthetase BioD, gene bioD (Bmul_0372), UniProt A9AE45, EC 6.3.3.3
  (7R,8S)-7,8-diammoniononanoate + CO2 + ATP = (4R,5S)-dethiobiotin + ADP + phosphate + 3 H(+) [RHEA:15805]
  Cofactors: Mg(2+)
  Location: Cytoplasm
  Evidence for the pathway: by sequence model
Step 2 of 2: Biotin synthase, gene bioB (Bmul_0371), UniProt A9AE44, EC 2.8.1.6
  (4R,5S)-dethiobiotin + (sulfur carrier)-SH + 2 reduced [2Fe-2S]-[ferredoxin] + 2 S-adenosyl-L-methionine = (sulfur carrier)-H + biotin + 2 5'-deoxyadenosine + 2 L-methionine + 2 oxidized [2Fe-2S]-[ferredoxin] [RHEA:22060]
  Cofactors: [4Fe-4S] cluster, [2Fe-2S] cluster
  Function: Catalyzes the conversion of dethiobiotin (DTB) to biotin by the insertion of a sulfur atom into dethiobiotin via a radical-based mechanism.
  Evidence for the pathway: by sequence model
